SP2: innate immunity interactions
Curated in InnateDB. Organism: Homo sapiens.

APP physically associates with SP2 (physical association). protein array, PMID 21832049
SP2 physically associates with CD3G promoter (physical association). chromatin immunoprecipitation assay, T cell, T-lymphoma cell line, PMID 17822534